Relations of Homo sapiens ALDH1L2 in Comparative Toxicogenomics Database, through Pathway Commons
This database curates links between chemicals and genes. Its gene-to-gene pairs are inferred by rule, often only because both genes are linked to the same chemical, so the cited papers may not show a direct effect.

ALDH1L2 controls consumption of 10-formyltetrahydrofolic acid [PMID 21238436].
ALDH1L2 controls production of 5,6,7,8-tetrahydrofolic acid [PMID 21238436].
ALDH1L2 has its expression controlled by NOG [PMID 27188386].
ALDH1L2 is affected by Arsenic [PMID 25304211]; Bisphenol B [PMID 34186270]; Dasatinib [PMID 20579391]; Didecyldimethylammonium [PMID 32763356]; Mitotane [PMID 22966885]; N(alpha)-methyl-L-tryptophan [PMID 31054353]; N-methyl-4-phenylpyridinium [PMID 24810058]; Polystyrenes [PMID 25102311]; Tungsten carbide [PMID 18078969]; acrylamide [PMID 32763439]; aflatoxin B1 [PMID 30157460]; all-trans-retinoic acid [PMID 23724009, 33167477]; alpha phellandrene [PMID 25075043]; aristolochic acid A [PMID 33212167]; arsenite(3-) [PMID 22959463]; benzo[a]pyrene [PMID 27901495]; benzo[e]pyrene [PMID 30157460]; bisphenol A [PMID 29275510, 30816183, 32145629, 32387340, 34186270]; bisphenol F [PMID 34186270]; cadmium atom [PMID 21120746]; cobalt atom [PMID 18078969]; cyclosporin A [PMID 19159671, 25562108, 27989131]; dorsomorphin [PMID 27188386]; doxorubicin [PMID 29803840]; entinostat [PMID 26272509, 27188386].
ALDH1L2 is affected by formaldehyde [PMID 27664576]; hydroquinone [PMID 31256213]; indometacin [PMID 17401462]; isobutanol [PMID 29432896]; lucanthone [PMID 21148553]; mercury dibromide [PMID 26272509, 27188386]; methapyrilene [PMID 30157460]; methylisothiazolinone [PMID 31629900]; methylmercury chloride [PMID 28001369]; nickel sulfate [PMID 22714537]; panobinostat [PMID 26272509, 27188386]; perfluorooctanoic acid [PMID 26879310]; phenylmercury acetate [PMID 26272509, 27188386]; potassium chromate [PMID 22714537]; rotenone [PMID 28374803, 29955902]; silicon dioxide [PMID 23806026]; sulforaphane [PMID 26833863]; sunitinib [PMID 31533062]; trichostatin A [PMID 24935251]; tunicamycin [PMID 29453283]; valproic acid [PMID 23179753, 24383497, 24935251, 26272509, 27188386, 28001369].